Organism: Homo sapiens
Location: Cell membrane; Multi-pass membrane protein
General function: Involved in G-protein coupled receptor protein signaling pathway
Specific function: Receptor for short chain fatty acids. The activity of this receptor is coupled to the formation of inositol 1,4,5- trisphosphate, intracellular Ca2+ mobilization, the activation of ERK 1/2 and inhibition of intracellular cAMP accumulation. Coupled exclusively to the pertussis toxin-sensitive G(i/o)-alpha protein. The rank order of potency for agonists of this receptor is propionate = pentanoate = butyrate > acetate > formate
Domains: 7tm_1 (PF00001)

Associated metabolites:
Calcium

Gene Ontology:
Component: cell part; integral to membrane; intrinsic to membrane; membrane part
Process: cell surface receptor linked signaling pathway; g-protein coupled receptor protein signaling pathway; signaling pathway; signaling

References:
PMID 15489334, PMID 15057824, PMID 9344866, PMID 12496283, PMID 12711604, PMID 19630535

Protein: Free fatty acid receptor 3 (gene FFAR3, UniProt O14843, HMDBP02025, locus 19q13.1); also called G-protein coupled receptor 41